Cooperative Instruction of Signaling and Metabolic Pathways on the Epigenetic Landscape
Cooperative Instruction of Signaling and Metabolic Pathways on the Epigenetic Landscape. Jung-Ae Kim. Mol Cells. 2018 Apr 30;41(4):264-270. PMC5935095, F2

Upon energy stress-stimuli, the AMPK signaling pathway is upregulated, resulting in the increase of intracellular NAD+ level. At the same time, histone deacetylase SIRT1 and/or transcription factors such as PGC-1α are phosphorylated in AMPK-dependent manner. The enzymes involved in the pathways are in bold. P in green dots denotes for phosphorylation-mediated regulation. De-Ac in blue circles indicates deacetylation-mediated regulation. AMPK; AMP-activated kinase, NAMPT; nicotinamide phosphoribosyltransferase, SIRT1; sirtuin 1, PGC-1α; peroxisome proliferator-activated receptor gamma coactivator 1-alpha, AICAR; 5-aminoimidazole-4-carboxamide-1-β-D-ribofuranoside.

Possible Homo sapiens genes, matched automatically to the figure's text: PRKAA1, ATP5IF1, PRKAA2, PRKAB1, MFAP1, PRKAG3, PRKAG1, TP53, PRKAG2, PRKAB2, PPARGC1A, NAMPT
